Pathway figure: Key hallmarks of the ferroptotic pathway of cell death
Paper: Male Infertility: Shining a Light on Lipids and Lipid-Modulating Enzymes in the Male Germline. Jessica L.H. Walters, et al. J Clin Med. 2020 Feb;9(2):327. PMC7073900, Figure 1
Automatic matches of the figure's words to Homo sapiens gene names (unchecked): ACSL4, ALOX15, GPX4

Caption: Key hallmarks of the ferroptotic pathway of cell death. Green and red indicate protectors and promoters of ferroptosis, respectively. Purple indicates chemical modulators of the ferroptosis pathway. Lipid peroxidation (LP) commonly occurs following the excessive production of mitochondrial reactive oxygen species (ROS). ROS activate phospholipase (PLA) enzymes, which then assist in the cleavage of poly-unsaturated fatty acids (PUFAs) from membrane phospholipids. Liberated PUFAs are catabolized via the enzymatic action of lipoxygenase proteins, such as arachidonate 15-lipoxygenase (ALOX15), non-enzymatic Fenton reactions, or autoxidation. Acyl-coenzyme A (Acyl-CoA) synthetase long-chain family member 4 (ACSL4) assists in sensitizing cells to ferroptosis by virtue of its role in lipid biosynthesis. Together with lysophosphatidylcholine acyltransferase 3 (LPCAT3), these lipid remodeling enzymes can generate and incorporate, respectively, long chain PUFAs in cell membranes, the key substrates for peroxidation. Transferrin transports iron into the cell, which promotes lipid peroxidation, while System Xc− imports/exports cystine and glutamate amino acids in and out of the cell, respectively. Once within the cell, cystine is converted to cysteine and together with nuclear factor erythroid 2-related factor 2 (NRF2) supports glutathione (GSH) synthesis. Glutathione peroxidase 4 (GPX4) activity is regulated by GSH and offers a first line of protection against ferroptosis by virtue of its reduction of both ROS and lipid peroxides. Interactions between ferroptosis-suppressor-protein 1 (FSP1), ubiquinone (CoQ10), and nitrate reductase (NAD(P)H) provide additional protection against ferroptosis by reducing lipid peroxidation. However, in the event that lipid peroxidation exceeds that of the intrinsic cellular defenses, a ferroptotic cell death ensues. Ferroptosis can be experimentally induced by erastin, which interferes with mitochondrial function and accentuates ROS production, or by disrupting system Xc− function. Alternatively, ferroptosis can be promoted by RSL3, a selective GPX4 inhibitor. Ferroptosis can also be inhibited with deferoxamine which disrupts iron activity. Image created using BioRender.com.
